Organism: Homo sapiens

Regulation collected from pathway and interaction resources:
Binding partners, no direction known: LSM7 [HuRI, IntAct; PMID 25416956, 31515488, 32296183]; MORF4L2 [HuRI, IntAct; PMID 25416956, 32296183]; NAA10 [HuRI, IntAct; PMID 32296183]; NXT2 [HuRI, IntAct; PMID 32296183]; PRKAB2 [HINT, HuRI; PMID 19616115]; SNRPG [HPRD, HuRI, IntAct, SPIKE; PMID 16189514, 25416956, 32296183, 32814053]; TSSK3 [HuRI, IntAct; PMID 32296183]

Intercellular roles and location: intracellular

Target: DDIT4L
Identifier: Q96D03
Protein name: DNA damage-inducible transcript 4-like protein